PRDM4 (PR domain containing 4)
Signalling relations curated in SPIKE. Organism: Homo sapiens.

Interacts with: SMAD3 (IP) [PMID 15231748, 16189514]